A pathway in Drosophila melanogaster.

How the pathway is wired:
- Phenylalanine -> Tyrosine (catalysed by Hn)
- Tyrosine -> L-Dopa (catalysed by ple)
- L-Dopa -> Dopamine (catalysed by Ddc)
- Dopamine -> Norepinephrine (catalysed by Tbh)
- Dopamine -> degradation (also taking part, side not shown in the drawing: Norepinephrine, Epinephrine; catalysed by (MAOA, COMT); dashed line)
- Norepinephrine -> Epinephrine (catalysed by PNMT)
- Tryptophan -> 5-Hydroxy-L-tryptophan (catalysed by Trh (Trhn))
- 5-Hydroxy-L-tryptophan -> Serotonin (catalysed by Ddc)
- Serotonin -> Acetylserotonin (catalysed by AANAT)
- Serotonin -> degradation (catalysed by MAOA; dashed line)
- Acetylserotonin -> Melatonin (catalysed by ASMT)
- Choline -> Acetylcholine (catalysed by Cha (ChAT))
- Acetylcholine -> degradation (catalysed by ACHE; dashed line)
- Histidine -> Histamine (catalysed by (Hdc, Ddc))
- Glutamate -> GABA (catalysed by (GAD2, Gad1))

Members (15): ACHE, Ddc, Trhn, PNMT, Hn, ple, Tbh, Hdc, AANAT, GAD2, MAOA, ASMT, ChAT, Gad1, comt

Compounds: Epinephrine, Dopamine, Tyrosine, Norepinephrine, Histidine, GABA, Phenylalanine, Glutamate, Choline, Acetylserotonin, Histamine, L-Dopa, Acetylcholine, Tryptophan, Melatonin, Serotonin, 5-Hydroxy-L-tryptophan

Pathway name: Biogenic amine synthesis
Organism: Drosophila melanogaster. WikiPathways WP125.
Classified as: biogenic amine biosynthetic pathway

Biogenic amines are one of two broad classes of classical neurotransmitters (the other being amino acids) and include: acetylcholine, serotonin, histamine, and the catecholamines epinephrine, norepinephrine, and dopamine. 

Source: http://www.whatislife.com/reader2/Metabolism/pathway/Neurotransmitter.html

Diagram labels: Synthesis pathways for biogenic amines (in blue) follow solid arrows through enzymatic steps, while degradation steps follow dashed arrows.
References:
- Purves, Dale et al. (2001) Neuroscience ISBN 0878937420. ISBN 0-87893-742-0